Green enzymatic route for the biotransformation of naphthalene to phthalic acid
A green enzymatic route for the biotransformation of naphthalene to phthalic acid. Yang Huang, et al. RSC Chem Biol. 2026 Apr 14;7(5). PMC13077335, S1

Proposed multi-enzyme cascade for the bioconversion of naphthalene into phthalic acid. The pathway illustrates the sequential transformation of naphthalene into phthalic acid via key intermediates, including 1-naphthol, 1-hydroxy-2-naphthoic acid (1-H2NA), 2′-carboxybenzyl-pyruvic acid and 2-carboxybenzaldehyde. Enzymes involved: unspecific peroxygenase (AaeUPO), 2,3-dihydroxybenzoate decarboxylase (2,3-DHBD), dioxygenase (1-HNDO), 2-carboxybenzaldehyde dehydrogenase (Phdk), trans-o-hydroxybenzylidenepyruvate hydratase–aldolase (NsaE) and NADH oxidase (Nox)
